Relations of Homo sapiens FSCN2 in Comparative Toxicogenomics Database, through Pathway Commons

FSCN2 is affected by (+)-catechin [PMID 24763279]; 17beta-estradiol [PMID 20823114]; 2,3,7,8-tetrachlorodibenzodioxine [PMID 22574217, 27913140, 33387578]; benzo[a]pyrene [PMID 27901495]; bucladesine [PMID 20823114]; cisplatin [PMID 27392435]; dioxygen [PMID 26516004]; medroxyprogesterone acetate [PMID 20823114]; sunitinib [PMID 31533062]; valproic acid [PMID 29154799].